# salicylate,NADPH:oxygen oxidoreductase (5-hydroxylating)
KEGG reaction R07710

Equation:
Salicylate + NADPH + Oxygen + H+ <=> 2,5-Dihydroxybenzoate + NADP+ + H2O

Compounds:
* H2O (C00001, H2O)
* NADPH (C00005, C21H30N7O17P3)
* NADP+ (C00006, C21H29N7O17P3)
* Oxygen (C00007, O2)
* H+ (C00080, H)
* 2,5-Dihydroxybenzoate (C00628, C7H6O4)
* Salicylate (C00805, C7H6O3)

Substrate-product pairs:
* NADPH / NADP+ (RC00001)
* 2,5-Dihydroxybenzoate / Salicylate (RC00490)

Pathways:
* Naphthalene degradation (map00626)
* Metabolic pathways (map01100)
* Microbial metabolism in diverse environments (map01120)

Modules:
* Salicylate degradation, salicylate => gentisate (M00638)

Enzymes:
* salicylate 5-hydroxylase (EC 1.14.13.172)

Orthologs:
* naphthalene 1,2-dioxygenase ferredoxin component (nahAb, nagAb, K14578)
* naphthalene 1,2-dioxygenase ferredoxin reductase component (nahAa, nagAa, K14581)
* salicylate 5-hydroxylase large subunit (nagG, K18242)
* salicylate 5-hydroxylase small subunit (nagH, K18243)

Comment:
* NADH (see R07709)
